Lipid IV(A) biosynthesis in Ectopseudomonas mendocina (strain ymp) (Pseudomonas mendocina)

Class: Glycolipid biosynthesis

Sub-pathway: lipid IV(A) from (3R)-3-hydroxytetradecanoyl-[acyl-carrier-protein] and UDP-N-acetyl-alpha-D-glucosamine
Step 1 of 6: Acyl-[acyl-carrier-protein]--UDP-N-acetylglucosamine O-acyltransferase, gene lpxA (Pmen_3041), UniProt A4XWS9, EC 2.3.1.129
  a (3R)-hydroxyacyl-[ACP] + UDP-N-acetyl-alpha-D-glucosamine = a UDP-3-O-[(3R)-3-hydroxyacyl]-N-acetyl-alpha-D-glucosamine + holo-[ACP] [RHEA:67812]
  Location: Cytoplasm
  Evidence for the pathway: by sequence model
Step 2 of 6: UDP-3-O-acyl-N-acetylglucosamine deacetylase, gene lpxC (Pmen_0928), UniProt A4XQT0, EC 3.5.1.108
  a UDP-3-O-[(3R)-3-hydroxyacyl]-N-acetyl-alpha-D-glucosamine + H2O = a UDP-3-O-[(3R)-3-hydroxyacyl]-alpha-D-glucosamine + acetate [RHEA:67816]
  Cofactors: Zn(2+)
  Evidence for the pathway: by sequence model
Step 4 of 6: UDP-2,3-diacylglucosamine hydrolase, gene lpxH (Pmen_2574), UniProt A4XVG4, EC 3.6.1.54
  UDP-2-N,3-O-bis[(3R)-3-hydroxytetradecanoyl]-alpha-D-glucosamine + H2O = 2-N,3-O-bis[(3R)-3-hydroxytetradecanoyl]-alpha-D-glucosaminyl 1-phosphate + UMP + 2 H(+) [RHEA:25213]
  Cofactors: Mn(2+)
  Location: Cell inner membrane; Peripheral membrane protein; Cytoplasmic side
  Function: Hydrolyzes the pyrophosphate bond of UDP-2,3-diacylglucosamine to yield 2,3-diacylglucosamine 1-phosphate (lipid X) and UMP by catalyzing the attack of water at the alpha-P atom. Involved in the biosynthesis of lipid A, a phosphorylated glycolipid that anchors the lipopolysaccharide to the outer membrane of the cell.
  Evidence for the pathway: by sequence model
Step 6 of 6: Tetraacyldisaccharide 4'-kinase, gene lpxK (Pmen_1614), UniProt A4XSR2, EC 2.7.1.130
  a lipid A disaccharide + ATP = a lipid IVA + ADP + H(+) [RHEA:67840]
  Function: Transfers the gamma-phosphate of ATP to the 4'-position of a tetraacyldisaccharide 1-phosphate intermediate (termed DS-1-P) to form tetraacyldisaccharide 1,4'-bis-phosphate (lipid IVA).
  Evidence for the pathway: by sequence model
